A drug

Properties
* Formula: C6406H9940N1700O2022S40
* Exact mass: 144315.6068
* Mol weight: 144404.32
* Type: Peptide Monoclonal antibody
* Sequence: (Heavy chain) QVQLVQSGAE VKKPGASVKV SCKASGYTFT GKWIEWVRQA PGQGLEWIGE ILPGTGSTNY NEKFKGRATF TADSSTSTAY MELSSLRSED TAVYYCLRSE DVWGQGTLVT VSSASTKGPS VFPLAPCSRS TSESTAALGC LVKDYFPEPV TVSWNSGALT SGVHTFPAVL QSSGLYSLSS VVTVPSSSLG TKTYTCNVDH KPSNTKVDKR VESKYGPPCP PCPAPEFLGG PSVFLFPPKP KDTLMISRTP EVTCVVVDVS QEDPEVQFNW YVDGVEVHNA KTKPREEQFN STYRVVSVLT VLHQDWLNGK EYKCKVSNKG LPSSIEKTIS KAKGQPREPQ VYTLPPSQEE MTKNQVSLTC LVKGFYPSDI AVEWESNGQP ENNYKTTPPV LDSDGSFFLY SRLTVDKSRW QEGNVFSCSV LHEALHSHYT QKSLSLSLGK (Light chain) DIVMTQSPDS LAVSLGERAT INCKSSQSLL ASRTRKNYLA WYQQKPGQPP KLLIYWASTR ESGVPDRFSG SGSGTDFTLT ISSLQAEDVA VYYCKQSYNI PTFGQGTKVE IKRTVAAPSV FIFPPSDEQL KSGTASVVCL LNNFYPREAK VQWKVDNALQ SGNSQESVTE QDSKDSTYSL SSTLTLSKAD YEKHKVYACE VTHQGLSSPV TKSFNRGEC (Disulfide bridge: H22-H96, H127-L219, H140-H196, H219-H'219, H222-H'222, H254-H314, H360-H418, H'22-H'96, H'127-L'219, H'140-H'196, H'254-H'314, H'360-H'418, L23-L94, L139-L199, L'23-L'94, L'139-L'199)

Efficacy
* Complement cascade inhibitor

Targets
* MASP1 (MASP-3)

Pathways of the targets
* Complement and coagulation cascades (hsa04610)

The drug described above: Zaltenibart (USAN/INN)
KEGG drug D12920

Classification
* Target-based classification of drugs > Peptidases and inhibitors > Serine peptidases > Chymotrypsin family > MASP1 (MASP-3)

Comment
* Treatment of paroxysmal nocturnal hemoglobinuria (PNH)

Cross-references
* CAS: 2527079-60-1
* PubChem: 497621333
